carbon tetrachloride degradation II

Source: MetaCyc pathway diagram

Processes:
1. dichlorocarbene + H2O => 2 H+ + 2 chloride + CO
2. CO + H2O + 2 an oxidized ferredoxin [iron-sulfur] cluster => 2 H+ + CO2 + 2 a reduced ferredoxin [iron-sulfur] cluster
   catalysed by: acetyl-CoA decarbonylase/synthase complex α2ε2 component (CdhB, CdhA) (needs or is activated by a [4Fe-4S] iron-sulfur cluster, Ni2+, Zn2+) (inhibited by hydrogen cyanide); carbon monoxide dehydrogenase (CooS, CooF) (needs or is activated by C-cluster, a [4Fe-4S] iron-sulfur cluster) (inhibited by O2)
3. 2 carbon tetrachloride + A(H2) => 2 chloride + 2 H+ + 2 trichloromethyl radical + A
   catalysed by: E[Co] (AcsD, AcsC)
4. A(H2) + 2 trichloromethyl radical => 2 dichlorocarbene + A + 2 H+ + 2 chloride
5. dichlorocarbene + 2 H2O => formate + 3 H+ + 2 chloride
6. NADP+ + formate <=> NADPH + CO2
   catalysed by: NADP-dependent formate dehydrogenase (FdhA, FdhB) (needs or is activated by an iron-sulfur cluster, W+6, selenide)

Identifier: PWY-5372
